Relations of Homo sapiens ACTA1 in Comparative Toxicogenomics Database, through Pathway Commons
Gene-to-gene relations here were derived automatically, often by joining two papers through a shared chemical. They need not mean that one gene acts on the other.

ACTA1 has its expression controlled by EPO [PMID 20189893]; NOG [PMID 27188386].
ACTA1 is affected by 2,3,7,8-tetrachlorodibenzodioxine [PMID 15591033, 19770486, 26238291, 34747641]; CH-223191 [PMID 28655636]; Licochalcone B [PMID 33647349]; Silver [PMID 26014281, 28959546]; aristolochic acid A [PMID 33212167]; arsenite(3-) [PMID 23974009]; benzo[a]pyrene [PMID 21632981, 22316170, 26238291, 27901495]; bis(2-ethylhexyl) phthalate [PMID 31163220]; bisphenol A [PMID 33376534]; butanal [PMID 26079696]; calcitriol [PMID 21592394]; carbamazepine [PMID 24752500, 25979313]; copper(II) sulfate [PMID 19549813]; cyclosporin A [PMID 21632981, 25562108, 27989131]; cylindrospermopsin [PMID 27494769]; cytarabine [PMID 21198554]; daunorubicin [PMID 26537877, 28940058]; diclofenac [PMID 24752500]; dicrotophos [PMID 28302478]; dorsomorphin [PMID 27188386]; doxorubicin [PMID 17888722, 26537877, 28608983, 28940058, 29385562, 29803840 and 1 more]; emodin [PMID 16045814]; entinostat [PMID 26272509, 27188386]; etoposide [PMID 29397400]; folic acid [PMID 21867686].
ACTA1 is affected by fulvestrant [PMID 31601247]; hydrogen peroxide [PMID 20044591]; ivermectin [PMID 32959892]; leflunomide [PMID 28988120]; mitoxantrone [PMID 26537877, 28940058]; p-anisidine [PMID 22623647]; p-chloromercuribenzoic acid [PMID 26272509, 27188386]; phenylmercury acetate [PMID 26272509, 27188386]; propanal [PMID 26079696]; quercetin [PMID 21632981]; rotenone [PMID 29955902]; silicon dioxide [PMID 25895662]; sunitinib [PMID 31533062]; testosterone [PMID 21592394]; triclosan [PMID 30510588]; tris(2-butoxyethyl) phosphate [PMID 29024780]; urethane [PMID 28818685]; valproic acid [PMID 23179753, 28001369, 29154799]; vorinostat [PMID 26272509, 27188386].